Pathway figure: It describes how the gut microbiota affects the kynurenine pathway
Paper: The Microbiome and Alzheimer’s Disease: Potential and Limitations of Prebiotic, Synbiotic, and Probiotic Formulations. Karan Arora, et al. Front Bioeng Biotechnol. 2020;8:537847. PMC7771210, F2
Possible Homo sapiens genes, matched automatically to the figure's text: DLX3, TDO2, IDO1, TNF, KATNB1, F11R, TSTD1

Caption: It describes how the gut microbiota affects the kynurenine pathway. Neuroprotective by-products are labeled green, and neurotoxic by-products are labeled red. The mechanism by which the gut microbiota increases the production of KA is not specified in literature.
